CASP2
Type: protein
Organism: Homo sapiens
Identifier: P42575
Protein name: Caspase-2

Targets:
1. CASP2 is a component of Caspase 2 complex (complex); regulator modified by cleavage:Asp347. PMID 21828056
2. CASP2 is a component of Caspase-2 PIDDosome (complex). PMID 20158568